# Thioredoxin reductase 3 (gene TXNRD3, UniProt Q86VQ6, HMDBP07103, locus 3q21.3); also called Thioredoxin and glutathione reductase, Thioredoxin reductase TR2

Organism: Homo sapiens
EC: 1.8.1.9
Location: Nucleus; Cytoplasm; Microsome; Endoplasmic reticulum
General function: Involved in oxidoreductase activity
Specific function: Displays thioredoxin reductase, glutaredoxin and glutathione reductase activities. Catalyzes disulfide bond isomerization. Promotes disulfide bond formation between GPX4 and various sperm proteins and may play a role in sperm maturation by promoting formation of sperm structural components (By similarity).
Domains: Pyr_redox (PF00070), Pyr_redox_2 (PF07992), Pyr_redox_dim (PF02852), Glutaredoxin (PF00462)

## Reactions
Thioredoxin + NADP = thioredoxin disulfide + NADPH (experimental data)
Thioredoxin + NADP = Thioredoxin disulfide + NADPH+Hydrogen Ion (experimental data; R02016)
reaction R03596 (experimental data)
reaction R09372 (experimental data)

## Associated metabolites
FAD; NADP; NADPH; Selenium; Selenocysteine; Hydrogen Ion; Hydrogen selenide; Water; Selenite; Methylselenic acid; Methaneselenol

## Pathways
Pyrimidine metabolism (map00240); Selenocompound metabolism (map00450)

## Gene Ontology
Biological process: cell redox homeostasis; electron transport chain; spermatogenesis; multicellular organismal development; cell differentiation
Cellular component: endoplasmic reticulum; nucleus
Component: cytoplasm; intracellular part; cell part
Function: oxidoreductase activity, acting on a sulfur group of donors; disulfide oxidoreductase activity; protein disulfide oxidoreductase activity; nucleotide binding; antioxidant activity; binding; catalytic activity; nucleoside binding; purine nucleoside binding; adenyl nucleotide binding; oxidoreductase activity; oxidoreductase activity, acting on nadh or nadph; oxidoreductase activity, acting on a sulfur group of donors, nad or nadp as acceptor; fad or fadh2 binding; nadp or nadph binding; electron carrier activity; thioredoxin-disulfide reductase activity
Molecular function: electron carrier activity; protein disulfide oxidoreductase activity; flavin adenine dinucleotide binding; NADP binding; thioredoxin-disulfide reductase activity
Process: metabolic process; cellular process; oxidation reduction; cell redox homeostasis; cellular homeostasis

## References
PMID 15489334, PMID 18669648, PMID 16641997, PMID 10455115